Organism: Homo sapiens
Source: UniProt family, family

Members (5):
- EEF1AKMT3, METTL21A, METTL21C, METTL21EP, VCPKMT

Category: Methyltransferase superfamily, METTL21